A biochemical reaction

Equation:
(S)-3-Hydroxybutanoyl-CoA + NADP+ <=> Acetoacetyl-CoA + NADPH + H+

Compounds:
  NADPH (C00005, C21H30N7O17P3)
  NADP+ (C00006, C21H29N7O17P3)
  H+ (C00080, H)
  Acetoacetyl-CoA (C00332, C25H40N7O18P3S)
  (S)-3-Hydroxybutanoyl-CoA (C01144, C25H42N7O18P3S)

Substrate-product pairs:
  NADPH / NADP+ (RC00001)
  Acetoacetyl-CoA / (S)-3-Hydroxybutanoyl-CoA (RC00117)

Pathways:
  Benzoate degradation (map00362)
  Butanoate metabolism (map00650)
  Metabolic pathways (map01100)
  Microbial metabolism in diverse environments (map01120)
  Carbon metabolism (map01200)

This reaction is (S)-3-hydroxybutanoyl-CoA:NADP+ oxidoreductase.
KEGG reaction R01976

Enzymes:
  3-hydroxybutyryl-CoA dehydrogenase (EC 1.1.1.157)

Orthologs:
  3-hydroxybutyryl-CoA dehydrogenase (paaH, hbd, K00074): Arabidopsis AT3G15290; E. coli paaH

Cross-references:
  RHEA: 16200
